Source: MetaCyc pathway diagram

Processes:
1. all-trans neurosporene + H2O => 1-hydroxyneurosporene
   catalysed by: CrtC
2. 1-hydroxyneurosporene + SAM => SAH + H+ + methoxyneurosporene
   catalysed by: CrtF
3. O2 + A(H2) + methoxyneurosporene => A + 2 H2O + spheroidene
   catalysed by: CrtD
4. A(H2) + 1-hydroxyneurosporene + O2 => demethylspheroidene + A + 2 H2O
   catalysed by: CrtD
5. demethylspheroidene + SAM => H+ + spheroidene + SAH
   catalysed by: CrtF
6. 4 a reduced ferredoxin [iron-sulfur] cluster + spheroidene + 2 O2 + 4 H+ => 4 an oxidized ferredoxin [iron-sulfur] cluster + spheroiden-2-one + 3 H2O
   catalysed by: CrtA

The pathway described above is: spheroidene and spheroidenone biosynthesis

Identifier: PWY-6286
